Sclera
Organism: Homo sapiens
Source: UniProt tissue, tissue

Members (17):
- ANGPTL7, CACNA1C, COL8A1, COL8A2, EMP2, FBN2, NLRP1, PRSS56, SIX5, STRA6, TMEM98, TUBA3D, USP45, VSX1, VWA8, WDR36, ZNF469